Dienestrol
Homo sapiens, Comparative Toxicogenomics Database, MeSH D004028

Dienestrol binds to protein:
- ESR1 (PMID 19233257)
- SHBG (PMID 25349334)

Dienestrol results in decreased activity of protein:
- ESR1 (PMID 25012808)
- SULT1E1 (PMID 16914110)

Dienestrol results in increased activity of protein:
- NR1I3 (PMID 28927721)

Dienestrol affects the activity of protein:
- TP53 (PMID 35435491)

Interactions in context:
- Dienestrol binds to and results in increased activity of ESR1 protein (PMID 15026083, 18976723, 25012808)
- Dienestrol inhibits the reaction [16 alpha-iodoestradiol binds to ESR1 protein] (PMID 9048584)
- Dienestrol promotes the reaction [ESR1 protein alternative form binds to ESR1 protein alternative form] (PMID 19233257)
- Dienestrol inhibits the reaction [GSTP1 protein results in increased metabolism of 1-chloro-2,4-dinitrobenzene-glutathione conjugate] (PMID 23769903)
- UGT2B15 protein results in increased metabolism of Dienestrol (PMID 7835232)

Effects on cell and tissue processes:
- Dienestrol affects steroid metabolic process, in Adrenal Cortex, Cell Line, Tumor (PMID 38176580)
- [Dienestrol affects steroid metabolic process] which results in increased abundance of Testosterone, in Adrenal Cortex, Cell Line, Tumor (PMID 38176580)
